A KEGG ortholog group

## Pathways
  Spliceosome (map03040)

## Functional classification
  KEGG Orthology (KO) > Brite Hierarchies > Protein families: genetic information processing > Spliceosome
  Spliceosome > Complex A > U2 snRNP components > U2 related factors
  Spliceosome > Complex B > U2 snRNP components > U2 related factors

This ortholog is calcium homeostasis endoplasmic reticulum protein.
KEGG ortholog K12841
Symbol: CHERP

## Genes in model organisms
  Homo sapiens (human): CHERP
  Mus musculus (house mouse): Cherp
  Drosophila melanogaster (fruit fly): scaf6
  Caenorhabditis elegans (nematode): tag-65
  Rattus norvegicus (rat): Cherp
  Danio rerio (zebrafish): cherp

## References
  O'Rourke FA et al. Antisense-mediated loss of calcium homoeostasis endoplasmic reticulum protein (CHERP; ERPROT213-21) impairs Ca2+ mobilization, nuclear factor of activated T-cells (NFAT) activation and cell proliferation in Jurkat T-lymphocytes. Biochem J 373:133-43 (2003) doi:10.1042/BJ20030013
